# type IV secretion system protein TrbG
KEGG ortholog K20532
Symbol: trbG

Pathways:
- Quorum sensing (map02024)

Functional classification:
- KEGG Orthology (KO) > Brite Hierarchies > Protein families: signaling and cellular processes > Secretion system
- Secretion system > Type IV secretion system > Trb secretion system protein

Cross-references:
- COG: COG3504
- TC: 3.A.7.4

References:
- Alt-Morbe J et al. The conjugal transfer system of Agrobacterium tumefaciens octopine-type Ti plasmids is closely related to the transfer system of an IncP plasmid and distantly related to Ti plasmid vir genes. J Bacteriol 178:4248-57 (1996) PMID:8763954
- Torres Tejerizo G et al. Rhizobial plasmid pLPU83a is able to switch between different transfer machineries depending on its genomic background. FEMS Microbiol Ecol 88:565-78 (2014) doi:10.1111/1574-6941.12325
